Glycerophospholipid metabolism

ModelSEED model template for Gram-negative bacteria, version 7. Each reaction is followed by the functional roles that bring it into a model.

H2O + Glycerophosphocholine => H+ + Glycerol-3-phosphate + Choline (rxn00758; conditional)
  requires: Glycerophosphoryl diester phosphodiesterase (EC 3.1.4.46) OR Glycerophosphoryl diester phosphodiesterase, periplasmic (EC 3.1.4.46)
NAD + Glycerol-3-phosphate <=> NADH + H+ + Glycerone-phosphate (rxn00611; conditional)
  requires: Glycerol-3-phosphate dehydrogenase [NAD(P)+] (EC 1.1.1.94) OR glycerol-3-phosphate dehydrogenase (NAD+) (EC 1.1.1.8)
FAD + H+ + Glycerol-3-phosphate <=> Glycerone-phosphate + FADH2 (rxn00616; conditional)
  requires: Anaerobic glycerol-3-phosphate dehydrogenase subunit B (EC 1.1.5.3) OR Aerobic glycerol-3-phosphate dehydrogenase (EC 1.1.5.3) OR Anaerobic glycerol-3-phosphate dehydrogenase subunit A (EC 1.1.5.3)
NADP + Glycerol-3-phosphate <=> NADPH + H+ + Glycerone-phosphate (rxn00612; conditional)
  requires: Glycerol-3-phosphate dehydrogenase [NAD(P)+] (EC 1.1.1.94)
Glycerone-phosphate + Acyl-CoA => CoA + Acylglycerone phosphate (rxn05919; conditional)
H2O + Glycerophosphoethanolamine => H+ + Glycerol-3-phosphate + Aminoethanol (rxn01073; conditional)
  requires: Glycerophosphoryl diester phosphodiesterase (EC 3.1.4.46) OR Glycerophosphoryl diester phosphodiesterase, periplasmic (EC 3.1.4.46)
Aminoethanol => NH3 + Acetaldehyde (rxn00539; conditional)
  requires: (Ethanolamine ammonia-lyase heavy chain (EC 4.3.1.7) AND Ethanolamine ammonia-lyase light chain (EC 4.3.1.7)) OR Ethanolamine utilization protein EutA
Acetaldehyde + Aminoethanol <=> Diethanolamine (rxn03682; conditional)
Trolamine <=> Acetaldehyde + Diethanolamine (rxn03683; conditional)
S-Adenosyl-L-methionine + Phosphatidyl-N-methylethanolamine <=> S-Adenosyl-homocysteine + Phosphatidyl-N-dimethylethanolamine (rxn06376; conditional)
2 Phosphatidylglycerol <=> Glycerol + Cardiolipin (rxn07267; conditional)
NAD + DL-Glyceryl 1-phosphate <=> NADH + 2 H+ + Glycerone-phosphate (rxn15545; conditional)
  requires: Glycerol-1-phosphate dehydrogenase [NAD(P)] (EC 1.1.1.261)
H2O + Phosphoethanolamine => Phosphate + NH3 + Acetaldehyde (rxn00538; conditional)
O2 + Glycerol-3-phosphate => H2O2 + Glycerone-phosphate (rxn00614; conditional)
  requires: Alpha-glycerophosphate oxidase (EC 1.1.3.21)
H2O + CDPglycerol <=> CMP + 2 H+ + Glycerol-3-phosphate (rxn00620; conditional)
CTP + Glycerol-3-phosphate => PPi + CDPglycerol (rxn00621; conditional)
  requires: Glycerol-3-phosphate cytidylyltransferase (EC 2.7.7.39)
ATP + Choline => ADP + H+ + Phosphocholine (rxn00751; conditional)
CTP + Phosphocholine => PPi + CDPcholine (rxn01380; conditional)
Acetyl-CoA + Choline => CoA + Acetylcholine (rxn00753; conditional)
H2O + Acetylcholine <=> Acetate + H+ + Choline (rxn00754; conditional)
H2O + Phosphocholine => Phosphate + Choline (rxn04684; conditional)
ATP + Aminoethanol => ADP + H+ + Phosphoethanolamine (rxn01071; conditional)
S-Adenosyl-L-methionine + Phosphoethanolamine <=> S-Adenosyl-homocysteine + H+ + N-Methylethanolamine phosphate (rxn01478; conditional)
S-Adenosyl-L-methionine + N-Methylethanolamine phosphate <=> S-Adenosyl-homocysteine + H+ + Phosphodimethylethanolamine (rxn04681; conditional)
CTP + Phosphoethanolamine => PPi + CDPethanolamine (rxn01479; conditional)
L-Serine + CDPethanolamine <=> CMP + H+ + Serine phosphoethanolamine (rxn01865; conditional)
H2O + Serine phosphoethanolamine <=> L-Serine + H+ + Phosphoethanolamine (rxn02026; conditional)
H2O + Phosphoethanolamine => Phosphate + Aminoethanol (rxn04683; conditional)
Geranylgeranyl diphosphate + sn-3-O-(Geranylgeranyl)glycerol 1-phosphate => PPi + H+ + 2,3-Bis-O-(geranylgeranyl)glycerol 1-phosphate (rxn03114; conditional)
S-Adenosyl-L-methionine + Phosphodimethylethanolamine <=> S-Adenosyl-homocysteine + H+ + Phosphocholine (rxn04682; conditional)
H+ + Glycerol-3-phosphate + Acyl-CoA => CoA + 1-Acyl-sn-glycerol 3-phosphate (rxn05901; conditional)
NADP + 1-Acyl-sn-glycerol 3-phosphate <=> NADPH + 2 H+ + Acylglycerone phosphate (rxn06233; conditional)
Glycerol-3-phosphate + Acyl-CoA => CoA + 2-Acyl-sn-glycerol 3-phosphate (rxn07173; conditional)
Glycerol-3-phosphate + Geranylgeranyl diphosphate => PPi + sn-3-O-(Geranylgeranyl)glycerol 1-phosphate (rxn11998; conditional)
L-Serine + CDP-2,3-bis-O-(geranylgeranyl)-sn-glycerol => CMP + H+ + archaetidylserine (rxn25971; conditional)
  requires: Archaetidylserine synthase (EC 2.7.8.38)